Pathway: polypeptide chain elongation
Organism: Cupriavidus necator (strain ATCC 17699 / DSM 428 / KCTC 22496 / NCIMB 10442 / H16 / Stanier 337) (Ralstonia eutropha)

Class: Protein biosynthesis

Member: Elongation factor P, gene efp (H16_A2549), UniProt Q0K8N9
  Location: Cytoplasm
  Function: Involved in peptide bond synthesis. Stimulates efficient translation and peptide-bond synthesis on native or reconstituted 70S ribosomes in vitro. Probably functions indirectly by altering the affinity of the ribosome for aminoacyl-tRNA, thus increasing their reactivity as acceptors for peptidyl transferase.
  Evidence for the pathway: by sequence model
